2-Hydroxy-3-oxoadipate (cpd02056) in ModelSEED biochemistry

formula C6H6O6, charge -2, mass 174.0; SMILES O=C([O-])CCC(=O)C(O)C(=O)[O-]; InChIKey DVIFFQAOYQDXGL-UHFFFAOYSA-L

Synonyms: 2-hydroxy-3-oxoadipate dianion; 2-hydroxy-3-oxohexanedioate; 5-hydroxylevulinate

KEGG C03217; MetaCyc CPD-621; ChEBI 57712

Consumed in:
- CO2 + 2-Hydroxy-3-oxoadipate <=> 2-Oxoglutarate + Glyoxalate + H+ (rxn00332, EC 2.2.1.5)
- H+ + 2-Hydroxy-3-oxoadipate => CO2 + 5-hydroxy-4-oxopentanoate (rxn23241)